CFHR1 (Homo sapiens): relations recorded in Comparative Toxicogenomics Database
Gene-to-gene relations here were derived automatically, often by joining two papers through a shared chemical. They need not mean that one gene acts on the other.

CFHR1 has its state changed by CXCL8 [PMID 25435355, 28238931]; HSPA1A [PMID 25435355, 31730894].
CFHR1 is affected by CGP 52608 [PMID 28238834]; N(alpha)-methyl-L-tryptophan [PMID 31054353]; O-methyleugenol [PMID 32234424]; S-(1,2-dichlorovinyl)-L-cysteine [PMID 35811015]; aflatoxin B1 [PMID 27153756]; benzo[a]pyrene [PMID 19770486, 25435355, 27901495, 32234424]; cadmium atom [PMID 35301059]; cisplatin [PMID 16803524]; doxorubicin [PMID 29803840]; lipopolysaccharide [PMID 35811015]; methylarsonous acid [PMID 22108045]; progesterone [PMID 20864642]; sodium arsenite [PMID 29301061]; valproic acid [PMID 29154799].
CFHR1 is in a complex with RORA.